The fundamental parts of TLR4 signaling
The Role of TLR4 in the Immunotherapy of Hepatocellular Carcinoma: Can We Teach an Old Dog New Tricks?. Stavros P. Papadakos, et al. Cancers (Basel). 2023 May;15(10). PMC10216531, F1

Summary of the fundamental parts of TLR4 signaling. The TLR4 signaling pathway involves several key molecules including adaptor proteins (TIRAP and TRAM), kinases (PI3K/Akt, MAPK, and IKK), and transcription factors (AP-1, NF-kB, and IRF3). These molecules work together to activate the downstream signaling transduction and regulate the expression of target genes. Created with Biorender.com

Automatic matches of the figure's words to Homo sapiens gene names (unchecked): LBP, TLR4, CD14, TIRAP, MYD88, TRAF6, TBK1, RIPK3, TRAF3, IRF3
